PCK1
Organism: Homo sapiens
Modification: phosphorylation
Protein name: Phosphoenolpyruvate carboxykinase, cytosolic [GTP]

Substrates and sites (the sources may list a subunit or partner of the modifying enzyme):
INSIG1: Ser207 [PhosphoSite]
INSIG2: Ser151 [PhosphoSite]